Cxcr4: innate immunity interactions
Curated in InnateDB. Organism: Mus musculus.

- Complex of 291 interactors (physical association; G3bp1 rna, Mug1 rna, Sepsecs rna, Kif24 rna, Rtn3 rna, Tmem210 rna, Bpifb5 rna, Bcas1 rna, Mamld1 rna, 4933411K16Rik rna, Mfge8 rna, Tead3 rna, Cope rna, P4htm rna, Dnttip1 rna, Rab11fip2 rna, Dnajc10 rna, Src rna, Fbxo28 rna, Fstl4 rna, Mrpl15 rna, Zc3h10 rna, Mob3b rna, Mt4 rna, Bdkrb1 rna, Hmox1 rna, 6030452D12Rik rna, Ubr3 rna, Ikbke rna, Ctnna1 rna, Dcaf7 rna, Kndc1 rna, Camk1g rna, Dcaf5 rna, Hira rna, Ranbp2 rna, Kpnb1 rna, Mink1 rna, BC025446 rna, 1700019G17Rik rna, Ddx17 rna, Taar9 rna, Pgf rna, Mapk8ip2 rna, Rps2 rna, Slc25a4 rna, Chid1 rna, Slc25a1 rna, Pycrl rna, Tmprss3 rna, Gm6460 rna, Draxin rna, Tnxb rna, Fus rna, Rangap1 rna, Stk17b rna, Gtpbp6 rna, Fgfr4 rna, Miox rna, 2310061C15Rik rna, Tnrc6c rna, Nlrc5 rna, Epn1 rna, Dlst rna, Neu1 rna, Asb13 rna, Rere rna, Luc7l2 rna, Srsf1 rna, Ccnc rna, Ebf4 rna, Chd4 rna, Mknk2 rna, Hadh rna, Scarf2 rna, 2310036O22Rik rna, Acsf2 rna, Cxcr4 rna, Ddi2 rna, Mtch2 rna, Zfp692 rna, Ifngr2 rna, March6 rna, Rundc3a rna, Snhg3 rna, Kpna2 rna, Sox15 rna, BC005537 rna, Hdac10 rna, Pcsk7 rna, Npm3 rna, Pfkl rna, Gabarap rna, Serpina10 rna, Ddx51 rna, Sdk2 rna, Csnk1g2 rna, Pi4ka rna, Rnf115 rna, Sumo3 rna, Gnpat rna, Masp2 rna, Tbrg4 rna, Vamp2 rna, Sdf2l1 rna, Alg9 rna, Cth rna, Parvg rna, Tssk5 rna, Sh3rf1 rna, Zranb2 rna, Sec24c rna, Recql5 rna, Psmd6 rna, Parl rna, Rsl24d1 rna, Rnf5 rna, Mdn1 rna, Rab4b rna, Rexo1 rna, Thumpd3 rna, Atp13a2 rna, Pou2af1 rna, Timm23 rna, Chd3 rna, Tmbim6 rna, Ifrd2 rna, Srsf5 rna, Gnas rna, Smg5 rna, Hnrnpab rna, Mal rna, Pex19 rna, Srpr rna, Rnf4 rna, Olfr1163 rna, Traf2 rna, Bap1 rna, Aspa rna, Shisa5 rna, Acaca rna, Ddx50 rna, Olfr684 rna, Rbx1 rna, Coq6 rna, Dtnb rna, Eif4g1 rna, Morc2a rna, Opn5 rna, Anapc2 rna, Lrrc33 rna, Rabggtb rna, Pdia6 rna, Tcf3 rna, Glt8d1 rna, Wdr61 rna, Inhbb rna, Adnp2 rna, Ilf3 rna, Ubp1 rna, Ranbp3 rna, R3hdm1 rna, Mcm7 rna, Xrn2 rna, Hiat1 rna, Mcm4 rna, Pa2g4 rna, P2rx4 rna, Dand5 rna, Slc29a1 rna, Elovl1 rna, Ccna2 rna, Rbm38 rna, Dtymk rna, Appbp2 rna, ORF61 rna, Mef2d rna, Mkrn1 rna, Tkt rna, Ddx49 rna, Dgkz rna, Amy1 rna, Nat10 rna, Ankzf1 rna, Cabin1 rna, Ptp4a2 rna, Lactb2 rna, Pml rna, Imp3 rna, Polr2d rna, Bst2 rna, Emd rna, 2010204K13Rik rna, D4Wsu53e rna, Lrrc71 rna, Rcl1 rna, Arhgap23 rna, Ahcy rna, Bhlhe40 rna, Cyb5r1 rna, Bag3 rna, Ivns1abp rna, Lphn1 rna, Ak2 rna, Spcs3 rna, Tug1 rna, Nedd8 rna, B4galt1 rna, Pitpnm2 rna, 2410001C21Rik rna, Actc1 rna, Rasal1 rna, Rnf123 rna, TDPOZ1 rna, 1300001I01Rik rna, Xrcc6bp1 rna, Rer1 rna, Cyb5b rna, Pcnp rna, Stmn1 rna, Nup62 rna, Gna11 rna, Ncapd2 rna, Dpp7 rna, Vipas39 rna, Arfgap1 rna, Cd72 rna, Mll2 rna, Klhdc2 rna, Mll3 rna, Rmnd1 rna, 2810008D09Rik rna, Wdr77 rna, Slc35c2 rna, Tlk2 rna, Pdcd6 rna, Irf3 rna, Rgl2 rna, Rrnad1 rna, Clk1 rna, BC005624 rna, Zcchc17 rna, Fermt3 rna, Dync1li1 rna, Ing4 rna, Ace rna, Mettl22 rna, Tef rna, Dnaja3 rna, Pafah1b3 rna, Pdcd11 rna, Atp2a1 rna, Sall1 rna, Ctsa rna, Atg4d rna, Rbm6 rna, Slc25a12 rna, Psmb7 rna, Dctn2 rna, Ino80 rna, Chtop rna, Fbxl3 rna, Bmi1 rna, Csnk1d rna, Arl1 rna, Clcn4-2 rna, Tuba3a rna, Oxct1 rna, Trim25 rna, Tbc1d23 rna, Pnp rna, Mbtd1 rna, Trim11 rna, Akt3 rna, Kif1c rna, Prpsap1 rna, Smap2 rna, Larp1 rna, Olfr456 rna, Supt4h1 rna, Spata2 rna, Uhrf1bp1l rna, Sae1 rna). rna immunoprecipitation, B cell, spleen, PMID 23553835